Pancopride (USAN/INN)
KEGG drug D05348

[Properties]
* Formula: C18H24ClN3O2
* Exact mass: 349.1557
* Mol weight: 349.85

[Efficacy]
* Antianxiety, Anti-emetic, Peristaltic accelerator, Serotonin 5-HT3 receptor antagonist

[Pathways of the targets]
* Serotonergic synapse (hsa04726)

[Interactions]
* Drug interaction

[Class]
* Gastrointestinal agent
* DG01763  Propulsive
* DG01489  5-HT3-receptor antagonist
* DG01762  Antiemetic
* DG01783  Benzamide type antiemetic

[Classification]
* Drug groups > Gastrointestinal agent > DG01763  Propulsive
* Drug groups > Gastrointestinal agent > DG01489  5-HT3-receptor antagonist
* Drug groups > Gastrointestinal agent > DG01762  Antiemetic > DG01783  Benzamide type antiemetic
* Target-based classification of drugs > Ion channels > Ligand-gated ion channels > Serotonin > HTR3

[Cross-references]
* CAS: 121650-80-4
* PubChem: 47207033
* ChEBI: 177586
* LigandBox: D05348
* J-GLOBAL: J523.349F
